Casp8: innate immunity interactions
Curated in InnateDB. Organism: Mus musculus.

Pro-Casp8 physically associates with Pycard (physical association). pull down, macrophage, bone marrow, PMID 23645208